Glutamate Metabolism in an organism that the file does not name
Subsystem of OptFlux repository model iTT548, a genome-scale metabolic model of an organism that the file does not name. It holds 6 reactions and 8 genes.

1. L-glutamate:NAD+ oxidoreductase (deaminating) (R201), EC 1.4.1.3
   L-Glutamate + H2O + Nicotinamide adenine dinucleotide (NAD) ⇌ Hydron + Nicotinamide adenine dinucleotide (NADH) + alpha-Ketoglutaric acid + Ammonia  (cytoplasm)
   Genes: TTC1211 or TTC1212

2. L-Glutamate:NADP+ oxidoreductase (deaminating) (R202), EC 1.4.1.13, 1.4.1.14
   L-Glutamate + H2O + Nicotinamide adenine dinucleotide phosphate (NADP) ⇌ Hydron + Reduced nicotinamide adenine dinucleotide phosphate (NADPH) + alpha-Ketoglutaric acid + Ammonia  (cytoplasm)
   Genes: TTC1104 or (TTC1211 or TTC1212)

3. L-Glutamate:NADP+ oxidoreductase (transaminating) (R203), EC 1.4.1.13
   L-Glutamine + Hydron + Reduced nicotinamide adenine dinucleotide phosphate (NADPH) + alpha-Ketoglutaric acid → 2 L-Glutamate + Nicotinamide adenine dinucleotide phosphate (NADP)  (cytoplasm)
   Genes: TTC1104

4. L-Glutamate:ammonia ligase (ADP-forming) (R205), EC 6.3.1.2
   L-Glutamate + Adenosine 5'-triphosphate (ATP) + Ammonia → L-Glutamine + Adenosine 5'-diphosphate (ADP) + Orthophosphate + Hydron  (cytoplasm)
   Genes: TTC0965

5. L-glutamine:D-fructose-6-phosphate isomerase (deaminating) (R206), EC 2.6.1.16
   L-Glutamine + D-Fructose 6-phosphate → L-Glutamate + D-Glucosamine 6-phosphate  (cytoplasm)
   Genes: TTC1533

6. L-Glutamine amidohydrolase (R520), EC 1.4.1.13, 6.3.5.4, 6.3.5.5
   L-Glutamine + H2O → L-Glutamate + Ammonia  (cytoplasm)
   Genes: TTC1104 or TTC0282 or (TTC0247 or TTC1706)

Genes: TTC1211, TTC1212, TTC1104, TTC0965, TTC1533, TTC0282, TTC0247, TTC1706